cadm4 (ZFIN:ZDB-GENE-041114-138)
GO-CAM causal activity model. Organism: Danio rerio.

Annotated activities:
- cadm4 acts causally upstream of or within bulbus arteriosus formation [mutant phenotype: PMID 24813897]
- cadm4 acts causally upstream of or within glial cell development [mutant phenotype: PMID 30924555]
- cadm4 acts causally upstream of or within retina development in camera-type eye [mutant phenotype: PMID 30924555]